Pathway figure: Chronic Inflammation and the Development of Malignancy In the GI Tract
Paper: Chronic Inflammation and the Development of Malignancy In the GI Tract. Stefan Fichtner-Feigl, et al. Trends Immunol. ;36(8):451-459. PMC4533118, Figure 2

Caption: Cytokine activation of the STAT3 signaling pathway is the gateway to the second phase of immunologically-mediated oncogenesis. A number of cytokines, most notably IL-6,IL-11 and IL-22 are induced by upstream pro-inflammatory factors and activate the STAT3 signaling pathway. Th17 responses, possibly induced by bacteria in the microbiome are important initiators of IL-6 and IL-22 production. However, there is recent evidence that such activation is favored by the presence of particular non-pathogenic members of the microbiome.
